Inhibitory roles of MSC-derived exosomes in tumors
Dual Role of MSC-Derived Exosomes in Tumor Development. Rou Zhao, et al. Stem Cells Int. 2020;2020:8844730. PMC7499322, F3

Inhibitory roles of MSC-derived exosomes in tumors. MSC-derived exosomes suppress angiogenesis and promote dormancy of breast cancer by shuttling miR-100, miR-16, miR-23b, and miR-222/223. MSC-derived exosomes suppress cell migration, invasion, and progression by shuttling miR-143 and miR-145. MSC-derived exosomes induce bladder cancer cell apoptosis and necrosis by transporting PLK-1 siRNA and inhibit osteosarcoma cell migration by shuttling miR-143. MSC-derived exosomes render hepatocellular carcinoma cells sensitive to chemotherapeutic agents through delivery of miR-122. MSC-derived exosomes enhance human leukemia cell imatinib-induced apoptosis through the caspase pathway. MSC-derived exosomes hinder the progression of glioblastoma and the progression and metastasis of glioma stem cells by transporting miR-124, miR-145, anti-miR-9, and miR-146b. MSC-derived exosomes inhibit pancreatic cancer activity and suppress glioma progression by shuttling miR-1231 and miR-133b. MSC-derived exosomes reduce breast cancer cell viability and the ablation of HeLa cells by transporting PTX and iron oxide.

Possible Homo sapiens genes, matched automatically to the figure's text: MSC, PLK1, MIR1231
